# 12-Oxo-9(Z)-dodecenoic acid <=> Traumatin
KEGG reaction R07872

Equation:
12-Oxo-9(Z)-dodecenoic acid <=> Traumatin

Compounds:
* Traumatin (C16309, C12H20O3)
* 12-Oxo-9(Z)-dodecenoic acid (C16311, C12H20O3)

Substrate-product pairs:
* Traumatin / 12-Oxo-9(Z)-dodecenoic acid (RC02102)

Pathways:
* alpha-Linolenic acid metabolism (map00592)
* Biosynthesis of secondary metabolites (map01110)

Enzymes:
* (EC 5.3.3.-)
